A biosynthetic gene cluster
Organism: uncultured bacterium (NCBI taxon 77133)
Biosynthetic class: terpene, Hemiterpene
Locus: FJ151553.1. Evidence linking the locus to the compound: Heterologous expression
Annotation: completeness complete, quality questionable.

Genes, in cluster order
- ACI04496.1: CrtY. role: scaffold biosynthesis; domains Lycopene_cycl
- ACI04497.1: CrtE. role: precursor biosynthesis
- ACI04498.1: CrtI. role: tailoring
- ACI04499.1: CrtB. role: scaffold biosynthesis; domains phytoene_synt
- ACI04500.1: hypothetical protein
- ACI04501.1: CrtX. role: scaffold biosynthesis

References: PMID 19146479

This cluster makes β-carotein (MIBiG BGC0000646).

Compounds
- β-carotein: C40H56, 536.4382 Da; SMILES CC1=C(C(CCC1)(C)C)/C=C/C(=C/C=C/C(=C/C=C/C=C(/C=C/C=C(/C=C/C2=C(CCCC2(C)C)C)\C)\C)/C)/C; bioactivity: antioxidant; database ids pubchem:5280489